Pathway: oxidative phosphorylation
Organism: Locusta migratoria (Migratory locust)

Class: Energy metabolism

Member: Cytochrome c oxidase subunit 1, gene COI, UniProt Q36421, EC 7.1.1.9
  4 Fe(II)-[cytochrome c] + O2 + 8 H(+)(in) => 4 Fe(III)-[cytochrome c] + 2 H2O + 4 H(+)(out) [RHEA:11436]
  Cofactors: heme, Cu cation
  Location: Mitochondrion inner membrane; Multi-pass membrane protein
  Function: Component of the cytochrome c oxidase, the last enzyme in the mitochondrial electron transport chain which drives oxidative phosphorylation. The respiratory chain contains 3 multisubunit complexes succinate dehydrogenase (complex II, CII), ubiquinol-cytochrome c oxidoreductase (cytochrome b-c1 complex, complex III, CIII) and cytochrome c oxidase (complex IV, CIV), that cooperate to transfer electrons derived from NADH and succinate to molecular oxygen, creating an electrochemical gradient over the inner membrane that drives transmembrane transport and the ATP synthase. Cytochrome c oxidase is the component of the respiratory chain that catalyzes the reduction of oxygen to water. Electrons originating from reduced cytochrome c in the intermembrane space (IMS) are transferred via the dinuclear copper A center (CU(A)) of subunit 2 and heme A of subunit 1 to the active site in subunit 1, a binuclear center (BNC) formed by heme A3 and copper B (CU(B)). The BNC reduces molecular oxygen to 2 water molecules using 4 electrons from cytochrome c in the IMS and 4 protons from the mitochondrial matrix.
  Evidence for the pathway: by similarity
